EC 1.2.98.1, formaldehyde dismutase (SABIO-RK enzyme)
Other names: formaldehyde:formaldehyde oxidoreductase; aldehyde dismutase; cannizzanase

Reactions measured:
- H2O + 2 Formaldehyde <-> Methanol + Formate
- 2 Butanal <-> Butanoate + 1-Butanol
- H2O + 2 Propanal <-> Propanoate + 1-Propanol
- H2O + 2 1-Pentanal <-> Pentanoate + 1-Pentanol